Relations of Homo sapiens TGFBR1 in PhosphoSitePlus, through Pathway Commons

TGFBR1 changes the state of SMAD2 [PMID 8980228, 9136927, 9335507, 9346908, 9346966, 9865696 and 49 more].
TGFBR1 controls phosphorylation of EEF1A1 [PMID 20832312, 24719451, 25159151, 27251275]; ENG [PMID 12015308, 20042635]; OTUB1 [PMID 18491316, 20553488, 21983960, 25872870, 27251275]; SMAD2 [PMID 8980228, 9136927, 9335507, 9346908, 9346966, 9865696 and 48 more]; TGFBR3 [PMID 22427868]; TP63 [PMID 23166821, 30301786, 34761935].
TGFBR1 has its phosphorylation controlled by PRKCA [PMID 7774578, 23290522]; TGFBR2 [PMID 7774578, 7878020, 8047140, 9722540, 11752591, 11994497 and 4 more].
TGFBR1 has its state changed by TGFBR2 [PMID 7774578, 7878020, 8047140, 8947046, 9722540, 11752591 and 7 more].